A drug

Properties:
* Formula: C17H20N6O2. HCl
* Exact mass: 376.1415
* Mol weight: 376.84

Efficacy:
* Antineoplastic, MAP kinase interacting serine/threonine kinase inhibitor

Targets:
* MKNK

Pathways of the targets:
* MAPK signaling pathway (hsa04010)
* HIF-1 signaling pathway (hsa04066)

Name of this drug: Tomivosertib hydrochloride (USAN)
KEGG drug D11481

Classification:
* Target-based classification of drugs > Protein kinases > Serine/threonine kinases > CAMK group > MKNK

Comment:
* Chemical structure group: DG03019

Cross-references:
* CAS: 1849590-02-8
* PubChem: 384585457
